Arginine and proline metabolism in Homo sapiens
Subsystem of Recon3D flux-consistent model, a genome-scale metabolic model of Homo sapiens, version 3.01. It holds 40 reactions and 33 genes.

1. Adenosylmethionine Decarboxylase, EC 4.1.1.50
   H+ + S-Adenosyl-L-Methionine → CO2 + S-Adenosylmethioninamine  (cytosol)
   Genes: AMD1
   Evidence: PMID 2460457

2. Arginine Decarboxylase, Mitochondrial, EC 4.1.1.19
   H+ + L-Arginine → CO2 + Agmatine  (mitochondrion)
   Genes: AZIN2
   Evidence: PMID 14752610

3. Agmatinase, Mitochondrial, EC 3.5.3.11
   H2O + Agmatine → Putrescine + Urea  (mitochondrion)
   Genes: AGMAT
   Evidence: PMID 11804860, 11914032, 15028567, 15465778

4. D-Arginine Oxidase, Perixosomal, EC 1.4.3.3
   Oxygen + H2O + D-Arginine → Hydrogen Peroxide + Ammonium + 5-Guanidino-2-Oxopentanoic Acid  (peroxisome)
   Genes: DAO
   Evidence: PMID 8103425, 9153402

5. D-Ornithine Oxidase, Perixosomal, EC 1.4.3.3
   Oxygen + H2O + D-Ornithine → Hydrogen Peroxide + Ammonium + 5-Amino-2-Oxopentanoic Acid  (peroxisome)
   Genes: DAO
   Evidence: PMID 8103425, 9153402

6. L-Glutamate 5-Semialdehyde Dehydratase, Reversible, Mitochondrial, EC 2.4.1.38
   L-Glutamate 5-Semialdehyde ⇌ H2O + H+ + 1-Pyrroline-5-Carboxylate  (mitochondrion)
   Note: spontaneous reaction NCD

7. Pyrroline-5-Carboxylate Reductase, Mitochondrial, EC 1.5.1.2
   2 H+ + NADPH + 1-Pyrroline-5-Carboxylate → NADP+ + L-Proline  (mitochondrion)
   Genes: PYCR1 or PYCR1

8. Proline Dehydrogenase, Mitochondrial, EC 1.5.99.8
   FAD + L-Proline → H+ + FADH2 + 1-Pyrroline-5-Carboxylate  (mitochondrion)
   Genes: PRODH
   Evidence: PMID 10192398

9. Pyrroline-5-Carboxylate Reductase, Mitochondrial, EC 1.5.1.2
   2 H+ + NADH + 1-Pyrroline-5-Carboxylate → NAD+ + L-Proline  (mitochondrion)
   Genes: PYCR1 or PYCR1
   Note: PRO1x is irreversible in the other direction

10. L-Proline, 2-Oxoglutarate:Oxygen Oxidoreductase (4-Hydroxylating), EC 1.14.11.2
   Oxygen + 2-Oxoglutarate + L-Proline → CO2 + Succinate + Trans-4-Hydroxy-L-Proline  (mitochondrion)
   Genes: P4HA2 or P4HA1 or P4HA3

11. Trans-4-Hydroxy-L-Proline:NAD+ 5-Oxidoreductase, EC 1.5.1.2
   NAD+ + Trans-4-Hydroxy-L-Proline ⇌ 2 H+ + NADH + L-1-Pyrroline-3-Hydroxy-5-Carboxylate  (mitochondrion)
   Genes: PYCR2 or PYCR1
   Evidence: PMID 12514185, 3768405, 6250440, 675382

12. L-1-Pyrroline-3-Hydroxy-5-Carboxylate Dehydrogenase, EC 1.5.1.12
   2 H2O + NAD+ + L-1-Pyrroline-3-Hydroxy-5-Carboxylate → H+ + NADH + Erythro-4-Hydroxy-L-Glutamate  (mitochondrion)
   Genes: ALDH4A1 or ALDH4A1
   Evidence: PMID 12660328, 15849464, 500817

13. L-Erythro-4-Hydroxyglutamate:2-Oxoglutarate Aminotransferase 2, Mitochondrial, EC 2.6.1.21
   Erythro-4-Hydroxy-L-Glutamate + Oxaloacetate → L-Aspartate + 4-Hydroxy-2-Oxoglutarate  (mitochondrion)
   Genes: GOT2
   Evidence: PMID 12660328, 15849464
   Note: NCD SAB oaa -> asp-L

14. 2-Dehydro-3-Deoxy-Phosphogluconate Aldolase, Mitochondrial, EC 4.1.2.14
   4-Hydroxy-2-Oxoglutarate ⇌ Pyruvate + Glyoxylate  (mitochondrion)
   Evidence: PMID 12660328, 14193832, 15849464, 9783918
   Note: IT rxn is done by 4.1.2.14 and 4.1.3.16 mitochondrial isozyme - NCD

15. L-Erythro-4-Hydroxyglutamate:2-Oxoglutarate Aminotransferase, Mitochondrial, EC 2.6.1.1
   2-Oxoglutarate + Erythro-4-Hydroxy-L-Glutamate → L-Glutamate + 4-Hydroxy-2-Oxoglutarate  (mitochondrion)
   Genes: GOT2
   Evidence: PMID 15849464

16. L-1-Pyrroline-3-Hydroxy-5-Carboxylate:NADP+ Oxidoreductase, EC 1.2.1.88
   2 H2O + NADP+ + L-1-Pyrroline-3-Hydroxy-5-Carboxylate ⇌ H+ + NADPH + Erythro-4-Hydroxy-L-Glutamate  (mitochondrion)
   Genes: ALDH4A1
   Evidence: PMID 1286669, 2211729

17. L-1-Pyrroline-3-Hydroxy-5-Carboxylate Spontaneous Conversion to L-4-Hydroxyglutamate Semialdehyde, Mitochondrial, EC 5.3.1.9
   H2O + H+ + L-1-Pyrroline-3-Hydroxy-5-Carboxylate ⇌ L-4-Hydroxyglutamic Semialdehyde  (mitochondrion)
   Evidence: PMID 12660328, 15849464
   Note: taken from KEGG map. No enzyme assigned, so assumed this is a non-enzymatic reaction. NCD

18. L-4-Hydroxyglutamate Semialdehyde Dehydrogenase, Mitochondrial, EC 1.2.1, 1.2.1.88
   H2O + NAD+ + L-4-Hydroxyglutamic Semialdehyde → 2 H+ + NADH + Erythro-4-Hydroxy-L-Glutamate  (mitochondrion)
   Genes: ALDH4A1 or ALDH4A1
   Evidence: PMID 15849464

19. Trans-4-Hydroxy-L-Proline:NADP+ 5-Oxidoreductase, EC 1.5.1.2
   NADP+ + Trans-4-Hydroxy-L-Proline → 2 H+ + NADPH + L-1-Pyrroline-3-Hydroxy-5-Carboxylate  (mitochondrion)
   Genes: PYCR2 or PYCR1
   Evidence: PMID 12514185, 3768405, 6250440, 675382

20. HMR 4783, EC 1.5.99.-
   Oxygen + H+ + Trans-4-Hydroxy-L-Proline → 2 H2O + L-1-Pyrroline-3-Hydroxy-5-Carboxylate  (mitochondrion)

21. 5'-Methylthioadenosine Phosphorylase, EC 2.4.2.28
   Orthophosphate + 5-Methylthioadenosine → Adenine + 5-Methylthio-5-Deoxy-D-Ribose 1-Phosphate  (cytosol)
   Genes: MTAP
   Evidence: PMID 16000004, 2543672, 3091600

22. 5-Methylthioribose-1-Phosphate Isomerase, EC 5.3.1.23
   5-Methylthio-5-Deoxy-D-Ribose 1-Phosphate ⇌ 5-Methylthio-5-Deoxy-D-Ribulose 1-Phosphate  (cytosol)
   Evidence: PMID 2543672

23. 5-Methylthio-5-Deoxy-D-Ribulose 1-Phosphate Dehydratase, EC 4.2.1.109
   5-Methylthio-5-Deoxy-D-Ribulose 1-Phosphate → H2O + 2,3-Diketo-5-Methylthio-1-Phosphopentane  (cytosol)
   Evidence: PMID 2543672
   Note: JLR- Based on reaction given for B. subtilis (Sekowska A and A. Danchin paper(2002) )

24. 2, 3-Diketo-5-Methylthio-1-Phosphopentane Degradation Reaction
   H2O + Oxygen + 2,3-Diketo-5-Methylthio-1-Phosphopentane → 2 H+ + Orthophosphate + Formate + 2-Keto-4-Methylthiobutyrate  (cytosol)
   Evidence: PMID 2543672
   Note: JLR- based on B. subtilis and K. pneumoniae reactions (not sure about the h2o and h)

25. Nitric Oxide Synthase (Intermediate Forming), EC 1.14.13.39
   Oxygen + H+ + NADPH + L-Arginine → H2O + NADP+ + N-(Omega)-Hydroxyarginine  (cytosol)
   Genes: NOS3 or NOS2P2 or NOS1 or NOS2 or NOS2 or NOS2P1
   Evidence: PMID 7545544, 7558036

26. Nitric Oxide Synthase (No Forming), EC 1.14.13.39
   Oxygen + NADPH + N-(Omega)-Hydroxyarginine → H2O + H+ + NADP+ + L-Citrulline + Nitric Oxide  (cytosol)
   Genes: NOS3 or NOS2P2 or NOS1 or NOS2 or NOS2 or NOS2P1
   Evidence: PMID 7545544, 7558036

27. N- (Omega)-Hydroxyarginine, NADPH:Oxygen Oxidoreductase (Nitric-Oxide-Forming), EC 1.14.13.39
   2 Oxygen + NADPH + 2 N-(Omega)-Hydroxyarginine → 2 H2O + H+ + NADP+ + 2 L-Citrulline + 2 Nitric Oxide  (cytosol)
   Genes: NOS2 or NOS1 or NOS3
   Evidence: PMID 11125020, 7515853

28. Putrescine Acetyltransferase, EC 2.3.1.57
   Acetyl Coenzyme A + Putrescine → H+ + CoA + N-Acetylputrescine  (cytosol)
   Genes: SAT1 or SAT2
   Evidence: PMID 12803540

29. N-Acetylputrescine: Oxygen Oxireductase (Deaminating), EC 1.4.3.4
   H2O + Oxygen + N-Acetylputrescine → Hydrogen Peroxide + Ammonium + 4-Acetamidobutanal  (cytosol)
   Genes: MAOA or MAOB
   Evidence: PMID 4156831

30. N4-Acetylaminobutanal:NAD+ Oxidoreductase, EC 1.2.1.36
   H2O + NAD+ + 4-Acetamidobutanal → 2 H+ + NADH + 4-Acetamidobutanoate  (cytosol)
   Genes: ALDH1A2 or ALDH7A1 or ALDH1A1 or ALDH3A2 or ALDH1A2 or ALDH9A1 or ALDH1A2

31. Putrescine:Oxygen Oxidoreductase (Deaminating), EC 1.4.3.6
   H2O + Oxygen + Putrescine → Hydrogen Peroxide + Ammonium + 4-Aminobutanal  (cytosol)
   Genes: AOC1 or AOC2 or AOC3 or AOC2
   Evidence: PMID 9119395

32. L-Arginine, NADPH:Oxygen Oxidoreductase (Nitric-Oxide-Forming), EC 1.14.13.39
   2 Oxygen + 2 NADPH + L-Arginine → 2 H2O + 2 NADP+ + L-Citrulline + Nitric Oxide  (cytosol)
   Genes: NOS2 or NOS1 or NOS3
   Evidence: PMID 11125020, 7515853

33. Arginine Deiminase, EC 3.5.3.6
   H2O + L-Arginine → Ammonium + L-Citrulline  (cytosol)

34. L-Ornithine Carboxy-Lyase (Putrescine-Forming), EC 4.1.1.17
   H+ + Ornithine → Putrescine + CO2  (extracellular space)
   Genes: ODC1
   Evidence: PMID 10623504, 15670771, 6853503, 8608396

35. Trans-4-Hydroxy-L-Proline:NAD+ 5-Oxidoreductase, EC 1.5.1.2
   NAD+ + Trans-4-Hydroxy-L-Proline ⇌ 2 H+ + NADH + L-1-Pyrroline-3-Hydroxy-5-Carboxylate  (cytosol)
   Genes: PYCR2 or PYCR1
   Evidence: PMID 12514185, 3768405, 6250440, 675382

36. Trans-4-Hydroxy-L-Proline:NADP+ 5-Oxidoreductase, EC 1.5.1.2
   NADP+ + Trans-4-Hydroxy-L-Proline ⇌ 2 H+ + NADPH + L-1-Pyrroline-3-Hydroxy-5-Carboxylate  (cytosol)
   Genes: PYCR2 or PYCR1
   Evidence: PMID 12514185, 3768405, 6250440, 675382

37. Pyrroline-5-Carboxylate Reductase, EC 1.5.1.2
   2 H+ + NADPH + 1-Pyrroline-5-Carboxylate → NADP+ + L-Proline  (cytosol)
   Genes: PYCR2 or PYCR3 or PYCR1
   Evidence: PMID 11458019

38. Proline Dehydrogenase, EC 1.5.99.8
   FAD + L-Proline → H+ + FADH2 + 1-Pyrroline-5-Carboxylate  (cytosol)
   Genes: PRODH2
   Evidence: PMID 10192398

39. L-Proline, 2-Oxoglutarate:Oxygen Oxidoreductase (4-Hydroxylating), EC 1.14.11.2
   Oxygen + 2-Oxoglutarate + L-Proline → CO2 + Succinate + Trans-4-Hydroxy-L-Proline  (cytosol)
   Genes: P4HA2 or P4HA1 or P4HA3

40. HMR 4782, EC 1.5.99.-
   Oxygen + H+ + Trans-4-Hydroxy-L-Proline → 2 H2O + L-1-Pyrroline-3-Hydroxy-5-Carboxylate  (cytosol)